tetrachlorodian
Gallus gallus, Comparative Toxicogenomics Database, MeSH C041181

Interactions in context:
- tetrachlorodian binds to and affects the activity of AR protein (PMID 33049310)
- tetrachlorodian binds to and results in increased activity of ESR1 protein (PMID 33049310)
